Histidine utilization pathway in P
Modeling the Differences in Biochemical Capabilities of Pseudomonas Species by Flux Balance Analysis: How Good Are Genome-Scale Metabolic Networks at Predicting the Differences?. Parizad Babaei, et al. ScientificWorldJournal. 2014;2014:416289. PMC3953581, Figure 6

Histidine utilization pathway in P. aeruginosa. This strain can metabolize histidine either through a four-step or a five-step pathway. P. fluorescens is only capable of utilizing histidine through the five-step pathway.
